MNXR109764: 2-(2-(R)-hydroxypropylthio)ethanesulfonate dehydrogenase

Reaction: NADH + 2-oxopropyl-coenzyme M + H(+) = (R)-2-hydroxypropyl-coenzyme M + NAD(+)
Mass and charge balanced.
EC numbers: 1.1.1.268 (2-(R)-hydroxypropyl-CoM dehydrogenase)

The same reaction in each source database:
- KEGG R05689 (2-(2-(R)-hydroxypropylthio)ethanesulfonate dehydrogenase): (R)-2-Hydroxypropyl-CoM + NAD+ <=> 2-Oxopropyl-CoM + NADH + H+
- MetaCyc 1.1.1.268-RXN: NAD+ + 2-(R)-hydroxypropyl-CoM => H+ + 2-oxopropyl-CoM + NADH
- Rhea 13249: (R)-2-hydroxypropyl-coenzyme M + NAD(+) = 2-oxopropyl-coenzyme M + NADH + H(+)
- ModelSEED rxn03959 (2-(2-(R)-Hydroxypropylthio)ethanesulfonate dehydrogenase; 2-(2-(R)-hydroxypropylthio)ethanesulfonate dehydrogenase; 2-(R)-hydroxypropyl-CoM dehydrogenase; 2-[2-(R)-hydroxypropylthio]ethanesulfonate:NAD+ oxidoreductase; R05689): NAD + 2-(R)-Hydroxypropyl-CoM = NADH + H+ + 2-Oxopropyl-CoM
